Organism: Homo sapiens

Complexes listed under this subunit:
[this subunit] x2 [PDB; PDB:7ns7, PDB:5hhy, PDB:4i8a, PDB:2yob, PDB:5luc, PDB:5f9s]

Subunit: AGXT